Organism: Saccharomyces cerevisiae S288C
Source: Saccharomyces Genome Database

Targets (1):
- PHO89 (YBR296C), Pho89p: microarray RNA expression level

Regulator: MIG2
Regulator gene: YGL209W, Mig2p
